UMP biosynthesis via salvage pathway in Bacillus velezensis (strain DSM 23117 / BGSC 10A6 / LMG 26770 / FZB42) (Bacillus amyloliquefaciens subsp. plantarum)

Class: Pyrimidine metabolism

Sub-pathway: UMP from uracil
Step 1 of 1: Uracil phosphoribosyltransferase, gene upp (RBAM_034050), UniProt A7Z9Q8, EC 2.4.2.9
  UMP + diphosphate = 5-phospho-alpha-D-ribose 1-diphosphate + uracil [RHEA:13017]
  Cofactors: Mg(2+)
  Regulation: Allosterically activated by GTP.
  Evidence for the pathway: by sequence model

Sub-pathway: UMP from uridine
Step 1 of 1: Uridine kinase, gene udk (RBAM_024430), UniProt A7Z727, EC 2.7.1.48
  uridine + ATP = UMP + ADP + H(+) [RHEA:16825]
  cytidine + ATP = CMP + ADP + H(+) [RHEA:24674]
  Location: Cytoplasm
  Evidence for the pathway: by sequence model
